# Demerecviridae prohead protease
KEGG ortholog K27768
Symbol: T5.150
EC: 3.4.21.-

## Functional classification
- KEGG Orthology (KO) > Brite Hierarchies > Protein families: metabolism > Peptidases and inhibitors
- KEGG Orthology (KO) > Brite Hierarchies > Viral protein families > Viral proteins
- Peptidases and inhibitors > Serine peptidases > Family S78
- Viral proteins > dsDNA viruses (phages) > Escherichia phage

## References
- Zivanovic Y et al. Insights into bacteriophage T5 structure from analysis of its morphogenesis genes and protein components. J Virol 88:1162-74 (2014) PMID:24198424
